AMP biosynthesis via salvage pathway in Actinobacillus pleuropneumoniae serotype 3 (strain JL03)

Class: Purine metabolism

Sub-pathway: AMP from ADP
Step 1 of 1: Adenylate kinase, gene adk (APJL_1311), UniProt B0BQN2, EC 2.7.4.3
  AMP + ATP = 2 ADP [RHEA:12973]
  Location: Cytoplasm
  Function: Catalyzes the reversible transfer of the terminal phosphate group between ATP and AMP. Plays an important role in cellular energy homeostasis and in adenine nucleotide metabolism.
  Evidence for the pathway: by sequence model

Sub-pathway: AMP from adenine
Step 1 of 1: Adenine phosphoribosyltransferase, gene apt (APJL_0274), UniProt B0BSS1, EC 2.4.2.7
  AMP + diphosphate = 5-phospho-alpha-D-ribose 1-diphosphate + adenine [RHEA:16609]
  Location: Cytoplasm
  Function: Catalyzes a salvage reaction resulting in the formation of AMP, that is energically less costly than de novo synthesis.
  Evidence for the pathway: by sequence model
